A compound

## Properties
  Formula: C12H23O2SR

## Reactions
  this compound + NADP+ <=> 3-Oxododecanoyl-[acp] + NADPH + H+ (R04964, EC 1.1.1.100, 2.3.1.85)
  this compound <=> trans-Dodec-2-enoyl-[acp] + H2O (R04965, EC 2.3.1.85, 2.3.1.86)

## Pathways
  Fatty acid biosynthesis (map00061)
  Metabolic pathways (map01100)
  Fatty acid metabolism (map01212)
  Two-component system (map02020)

## Modules
  Fatty acid biosynthesis, elongation (M00083)

## Classification
  Lipids > FA  Fatty acyls > FA07 Fatty esters > FA0706 Fatty acyl ACPs

Name of this compound: (3R)-3-Hydroxydodecanoyl-[acyl-carrier protein]
KEGG compound C05757
Also called: (R)-3-Hydroxydodecanoyl-[acp]; (R)-3-Hydroxydodecanoyl-[acyl-carrier protein]; D-3-Hydroxydodecanoyl-[acp]; D-3-Hydroxydodecanoyl-[acyl-carrier protein]

## Comment
  Generic compound in reaction hierarchy

## Cross-references
  PubChem: 8052
  ChEBI: 325
